Pathway figure: Model of the redox-dependent organization of the ALA synthesizing enzyme complexes
Paper: Thiol-based redox control of enzymes involved in the tetrapyrrole biosynthesis pathway in plants. Andreas S. Richter, et al. Front Plant Sci. 2013;4:371. PMC3778395, F4

Caption: Model of the redox-dependent organization of the ALA synthesizing enzyme complexes. In light, the tetrapyrrole biosynthetic pathway is actively channeling substrates from GluTR to GSAT and ensures high activity of the ALA synthesizing enzymes and allocation of sufficient amounts of the precursors for the synthesis of different end products. In darkness, GluTR interacts with FLU, which is assembled with CHL27 and POR. This protein complex represses ALA synthesis. It is assumed that the reduction of target cysteine residues in intramolecular disulfide bonds of GluTR are the pre-condition for the formation of a heterotetrameric GluTR2GSAT2 complex or for high activity of ALA synthesizing enzymes in light. Oxidation of cysteine residues or formation of intra-/intermolecular disulfide bonds in darkness could additionally participate in the deactivation of GluTR (e.g., by stabilizing the interaction with FLU) and thus mediating the dark repression of ALA synthesis. Spatial separation of GluTR for heme synthesis by the GluTR-binding protein (GluBP) ensures ALA synthesis for the heme-synthesizing branch, although the bulk of ALA synthesizing activity is repressed by FLU.
